Ligand: Gast
Organism: Mus musculus
Protein name: Gastrin

Receptors in cell-cell communication lists:
- Cckbr (Gastrin/cholecystokinin type B receptor): listed by Baccin 2020, Cain 2020, ConnectomeDB2025, LIANA mouse consensus, NicheNet v1, OmniPath ligrecextra, Skelly 2018, Yuzwa 2016; inferred from the human pair; stimulation; secreted ligand; curators' verdict: not expressed; PMID 7681836, 8349705, 10368033, 35672283, 34556863, 8824290
- Adgrg1 (Adhesion G protein-coupled receptor G1): listed by CellChatDB v2, OmniPath ligrecextra; ADGRG signalling; cell-cell contact; PMID 31462748
- Cckar (Cholecystokinin receptor type A): listed by NicheNet v1, OmniPath ligrecextra
- Adra1a (Alpha-1A adrenergic receptor): listed by NicheNet v1; predicted
- Adra1b (Alpha-1B adrenergic receptor): listed by NicheNet v1; predicted
- Adra1d (Alpha-1D adrenergic receptor): listed by NicheNet v1; predicted
- Agtr1a (Type-1 angiotensin II receptor A): listed by NicheNet v1; predicted
- Avpr1a (Vasopressin V1a receptor): listed by NicheNet v1; predicted
- Avpr1b (Vasopressin V1b receptor): listed by NicheNet v1; predicted
- Bdkrb1 (B1 bradykinin receptor): listed by NicheNet v1; predicted
- Bdkrb2 (B2 bradykinin receptor): listed by NicheNet v1; predicted
- Casr (Extracellular calcium-sensing receptor): listed by NicheNet v1; predicted
- Chrm1 (Muscarinic acetylcholine receptor M1): listed by NicheNet v1; predicted
- Chrm3 (Muscarinic acetylcholine receptor M3): listed by NicheNet v1; predicted
- Chrm5 (Muscarinic acetylcholine receptor M5): listed by NicheNet v1; predicted
- Cysltr1 (Cysteinyl leukotriene receptor 1): listed by NicheNet v1; predicted
- Cysltr2 (Cysteinyl leukotriene receptor 2): listed by NicheNet v1; predicted
- Ednra (Endothelin-1 receptor): listed by NicheNet v1; predicted
- Ednrb (Endothelin receptor type B): listed by NicheNet v1; predicted
- F2r (Proteinase-activated receptor 1): listed by NicheNet v1; predicted
- F2rl1 (Proteinase-activated receptor 2): listed by NicheNet v1; predicted
- F2rl2 (Proteinase-activated receptor 3): listed by NicheNet v1; predicted
- F2rl3 (Proteinase-activated receptor 4): listed by NicheNet v1; predicted
- Ffar1 (Free fatty acid receptor 1): listed by NicheNet v1; predicted
- Ffar2 (Free fatty acid receptor 2): listed by NicheNet v1; predicted
- Ffar3 (Free fatty acid receptor 3): listed by NicheNet v1; predicted
- Fpr2 (Formyl peptide receptor 2): listed by NicheNet v1; predicted
- Gcgr (Glucagon receptor): listed by NicheNet v1; predicted
- Ghsr (Growth hormone secretagogue receptor type 1): listed by NicheNet v1; predicted
- Gnrhr (Gonadotropin-releasing hormone receptor): listed by NicheNet v1; predicted
- Gpr132 (Probable G protein-coupled receptor 132): listed by NicheNet v1; predicted
- Gpr152 (Probable G protein-coupled receptor 152): listed by LIANA mouse consensus
- Gpr17 (Uracil nucleotide/cysteinyl leukotriene receptor): listed by NicheNet v1; predicted
- Gpr4 (G protein-coupled receptor 4): listed by NicheNet v1; predicted
- Gpr65 (G protein-coupled receptor 65): listed by NicheNet v1; predicted
- Gpr68 (G protein-coupled receptor 68): listed by NicheNet v1; predicted
- Gprc6a (G protein-coupled receptor family C group 6 member A): listed by NicheNet v1; predicted
- Grm1 (Metabotropic glutamate receptor 1): listed by NicheNet v1; predicted
- Grm5 (Metabotropic glutamate receptor 5): listed by NicheNet v1; predicted
- Grpr (Gastrin-releasing peptide receptor): listed by NicheNet v1; predicted
- Hcrtr1 (Orexin/Hypocretin receptor type 1): listed by NicheNet v1; predicted
- Hcrtr2 (Orexin receptor type 2): listed by NicheNet v1; predicted
- Hrh1 (Histamine H1 receptor): listed by NicheNet v1; predicted
- Htr2a (5-hydroxytryptamine receptor 2A): listed by NicheNet v1; predicted
- Htr2b (5-hydroxytryptamine receptor 2B): listed by NicheNet v1; predicted
- Htr2c (5-hydroxytryptamine receptor 2C): listed by NicheNet v1; predicted
- Kiss1r (KiSS-1 receptor): listed by NicheNet v1; predicted
- Lpar1 (Lysophosphatidic acid receptor 1): listed by NicheNet v1; predicted
- Lpar2 (Lysophosphatidic acid receptor 2): listed by NicheNet v1; predicted
- Lpar3 (Lysophosphatidic acid receptor 3): listed by NicheNet v1; predicted
- Lpar4 (Lysophosphatidic acid receptor 4): listed by NicheNet v1; predicted
- Lpar5 (Lysophosphatidic acid receptor 5): listed by NicheNet v1; predicted
- Lpar6 (Lysophosphatidic acid receptor 6): listed by NicheNet v1; predicted
- Ltb4r1: listed by NicheNet v1; predicted
- Ltb4r2 (Leukotriene B4 receptor 2): listed by NicheNet v1; predicted
- Mchr1 (Melanin-concentrating hormone receptor 1): listed by NicheNet v1; predicted
- Nmbr (Neuromedin-B receptor): listed by NicheNet v1; predicted
- Nmur1 (Neuromedin-U receptor 1): listed by NicheNet v1; predicted
- Nmur2 (Neuromedin-U receptor 2): listed by NicheNet v1; predicted
- Npffr1: listed by NicheNet v1; predicted
- Npffr2 (Neuropeptide FF receptor 2): listed by NicheNet v1; predicted
- Npsr1 (Neuropeptide S receptor): listed by NicheNet v1; predicted
- Ntsr1 (Neurotensin receptor type 1): listed by NicheNet v1; predicted
- Ntsr2 (Neurotensin receptor type 2): listed by NicheNet v1; predicted
- Opn4 (Melanopsin): listed by NicheNet v1; predicted
- Oxtr (Oxytocin receptor): listed by NicheNet v1; predicted
- P2ry1 (P2Y purinoceptor 1): listed by NicheNet v1; predicted
- P2ry10 (Putative P2Y purinoceptor 10): listed by NicheNet v1; predicted
- P2ry2 (P2Y purinoceptor 2): listed by NicheNet v1; predicted
- P2ry6 (P2Y purinoceptor 6): listed by NicheNet v1; predicted
- Prokr1 (Prokineticin receptor 1): listed by NicheNet v1; predicted
- Prokr2 (Prokineticin receptor 2): listed by NicheNet v1; predicted
- Ptafr (Platelet-activating factor receptor): listed by NicheNet v1; predicted
- Ptger1 (Prostaglandin E2 receptor EP1 subtype): listed by NicheNet v1; predicted
- Ptgfr (Prostaglandin F2-alpha receptor): listed by NicheNet v1; predicted
- Qrfpr (Pyroglutamylated RF-amide peptide receptor): listed by NicheNet v1; predicted
- Tacr1 (Substance-P receptor): listed by NicheNet v1; predicted
- Tacr2 (Substance-K receptor): listed by NicheNet v1; predicted
- Tacr3 (Neuromedin-K receptor): listed by NicheNet v1; predicted
- Tbxa2r (Thromboxane A2 receptor): listed by NicheNet v1; predicted
- Trhr (Thyrotropin-releasing hormone receptor): listed by NicheNet v1; predicted
- Uts2r (Urotensin-2 receptor): listed by NicheNet v1; predicted
- Xcr1 (Chemokine XC receptor 1): listed by NicheNet v1; predicted